INTS1: pathway-derived functional interactions
Reactome functional interaction network. Organism: Homo sapiens.

INTS1 is acted on by [activation] PCF11, SSU72, SUPT4H1, SUPT5H.
INTS1 is acted on by [catalysis, same complex, shared input] CCNK, CCNT1, CCNT2, CDK7, CDK9, GTF2A1, GTF2A2, GTF2B, GTF2E1, GTF2E2, GTF2F1, GTF2F2, POLR2A, POLR2B, POLR2C, POLR2D, POLR2E, POLR2F, POLR2G, POLR2H, POLR2I, POLR2J, POLR2K, POLR2L, POU2F1, POU2F2, RPAP2, RPRD1A, RPRD1B, RPRD2, SNAPC1, SNAPC2, SNAPC3, SNAPC4, SNAPC5, SP1, TAF11, TAF13, TAF5, TAF6, TAF8, TAF9, TBP, ZNF143.
INTS1 is functionally linked, without direction, to [same complex, shared input] ELL, ELL2, ELL3, ICE1, ICE2, NCBP1, NCBP2, PHAX, SRRT, ZC3H8.
INTS1 is functionally linked, without direction, to [same complex] INTS10, INTS11, INTS12, INTS13, INTS14, INTS2, INTS3, INTS4, INTS5, INTS6, INTS7, INTS8, INTS9, NABP1, NABP2.